Complex: Collagen type II trimer
Organism: Homo sapiens
Complex Portal accession: CPX-1713
Also called: Type II collagen
Assembly: Homotrimer

The major component of cartilage.

Properties: Triple-helices consisting of about 1000 amino acids per chain forming a coiled coil structure. Each polypeptide forms a left-handed helix in which every third residue, glycine, comes into the center of the superhelix. The hydroxylysyl residues are highly 0-glycosylated. Propeptides (telopeptides) at both ends of the molecular precursor undergo highly complex fibrillogenesis.

Gene Ontology: collagen type II trimer (GO:0005585); extracellular matrix structural constituent conferring tensile strength (GO:0030020); extracellular matrix structural constituent (GO:0005201); collagen fibril organization (GO:0030199)

Components:
- COL2A1 (Collagen alpha-1(II) chain, UniProt P02458), 3 copies

Reactome: R-HSA-2127377, R-HSA-2468081
Evidence: physical interaction evidence used in manual assertion (ECO:0000353); wwpdb:6HG7
References: PMID 1916105, PMID 17876790, PMID 30464261